Reaction: [protein]-N6-(octanoyl)-L-lysine:an [Fe-S] cluster scaffold protein carrying a [4Fe-4S]2+ cluster sulfurtransferase
KEGG reaction R07767

[Equation]
[Protein]-N6-(octanoyl)-L-lysine + [Fe-S] cluster scaffold protein carrying a [4Fe-4S]2+ cluster + 2 S-Adenosyl-L-methionine + 2 Reduced [2Fe-2S] ferredoxin + 8 H+ <=> [Protein]-N6-[(R)-dihydrolipoyl]-L-lysine + [Fe-S] cluster scaffold protein + 2 Hydrogen sulfide + 4 Fe2+ + 2 L-Methionine + 2 5'-Deoxyadenosine + 2 Oxidized [2Fe-2S] ferredoxin

[Compounds]
S-Adenosyl-L-methionine (C00019, C15H22N6O5S)
L-Methionine (C00073, C5H11NO2S)
H+ (C00080, H)
Hydrogen sulfide (C00283, H2S)
5'-Deoxyadenosine (C05198, C10H13N5O3)
Fe2+ (C14818, Fe)
[Protein]-N6-(octanoyl)-L-lysine (C16236, C8H16NOR)
[Protein]-N6-[(R)-dihydrolipoyl]-L-lysine (C16832, C8H16NOS2R)
Reduced [2Fe-2S] ferredoxin (C22150)
Oxidized [2Fe-2S] ferredoxin (C22151)
[Fe-S] cluster scaffold protein carrying a [4Fe-4S]2+ cluster (C22154)
[Fe-S] cluster scaffold protein (C22155)

[Substrate-product pairs]
S-Adenosyl-L-methionine / L-Methionine (RC00021)

[Enzymes]
lipoyl synthase (EC 2.8.1.8)

[Orthologs]
lipoyl synthase (lipA, LIAS, K03644): human LIAS; budding yeast LIP5; Arabidopsis LIP1, AT5G08415; E. coli lipA

[Cross-references]
RHEA: 16588
